PML RING suppresses oncogenic transformation by reducing the affinity of eIF4E for mRNA.
Source: Biofactoid, through Pathway Commons. Organism: Homo sapiens.
Genes (2): EIF4E, PML
The pairs below are inferred automatically from reactions and complexes. Any citations are for those, not for the pair itself.

Network:
EIF4E interacts with PML [PMID 11500381, 11575918, 12167712, 12438698, 19262567].